Gemin7 (MGI:MGI:1916981)
Organism: Mus musculus
Type: Gene Ontology causal activity model

Annotated activities:
- Gemin7 has protein binding; input Gemin6 [physical interaction: PMID 11591653]